AIM45 (SGD:S000006208)
GO-CAM causal activity model. Organism: Saccharomyces cerevisiae S288C.

Annotated activities:
- AIM45 has no recorded biological process [no data found: GO_REF:0000015]
- AIM45 has no recorded molecular function [no data found: GO_REF:0000015]
Other statements:
- AIM45 (located in mitochondrion) [high throughput direct assay: PMID 24769239]